Inhibition, Cyclooxygenase 1 activity leads to Decreased, Prostaglandin F2alpha concentration, plasma
Key event relationship 1137, AOP-Wiki
Upstream event: Inhibition, Cyclooxygenase 1 activity
Downstream event: Decreased, Prostaglandin F2alpha concentration, plasma

Part of:
- Cyclooxygenase 1 (COX1) inhibition leading to renal failure and mortality (AOP 177)